nitrile hydratase
Rhea reaction RHEA:12673

Enzyme classification: EC 4.2.1.84, nitrile hydratase
Equation: an aliphatic primary amide = an aliphatic nitrile + H2O
Left side:
- an aliphatic primary amide [aliphatic primary amide]: CHEBI:65285; formula CH2NOR, charge 0; SMILES *C(N)=O
Right side:
- an aliphatic nitrile [aliphatic nitrile]: CHEBI:80291; formula CNR, charge 0; SMILES *C#N
- H2O [water]: CHEBI:15377; formula H2O, charge 0; SMILES O
Reaction SMILES (left to right): *C(N)=O>>*C#N.[H]O[H]
Status: approved, chemically balanced.
Gene Ontology function: GO:0018822 nitrile hydratase activity
Cross-references: M-CSA M0057; MetaCyc NITRILE-HYDRATASE-RXN; KEGG R02826
Comment: Published in: Asano Y., Fujishiro K., Tani Y., Yamada H. (1992) Aliphatic Nitrile Hydratase from Arthrobacter sp. J-1 Purification and Characterization. Agric. Biol. Chem. 46: 1165-1174. DOI:10.1271/bbb1961.46.1165 Yamaki T., Oikawa T., Ito K., Nakamura T. (1997) Cloning and sequencing of a nitrile hydratase gene from Pseudonocardia thermophila JCM3095. J. Ferment. Bioeng. 83:474-477. DOI:10.1016/S0922-338X(97)83004-8; Yano, T.; Ozawa, T.; Masuda, H. (2008) Structural and functional model systems for analysis of the active center of nitrile hydratase. Chem. Lett. 37, 672-677. DOI:10.1246/cl.2008.672.
Specific form of: an amide = a nitrile + H2O (RHEA:85699)
General form of 10 reaction(s):
- acetamide = acetonitrile + H2O (RHEA:85603)
- propanamide = propanonitrile + H2O (RHEA:85607)
- acrylamide = acrylonitrile + H2O (RHEA:85611)
- 2-hydroxyacetamide = 2-hydroxyacetonitrile + H2O (RHEA:85643)
- methoxyacetamide = methoxyacetonitrile + H2O (RHEA:85647)
- butanamide = butanenitrile + H2O (RHEA:85651)
- 2-methylacrylamide = methylacrylonitrile + H2O (RHEA:85655)
- crotonoamide = crotononitrile + H2O (RHEA:85671)
- 3-hydroxypropanamide = 3-hydroxypropanonitrile + H2O (RHEA:85691)
- chloroacetamide = chloroacetonitrile + H2O (RHEA:85695)

Enzymes curated in Swiss-Prot (9 proteins, 8 organisms):
- Caldalkalibacillus thermarum (strain TA2.A1): nthA, Cobalt-containing nitrile hydratase subunit alpha (F5L3T2; physiological direction right-to-left; experimental; PMID:35919716)
- Pseudonocardia thermophila: Cobalt-containing nitrile hydratase subunit alpha (Q7SID2; physiological direction right-to-left; experimental; PMID:14717710, PMID:24383915, PMID:35919716, PMID:38677005, PMID:39447484)
- Rhodococcus erythropolis (Arthrobacter picolinophilus): nthA, Iron-containing nitrile hydratase subunit alpha (P13448; physiological direction right-to-left; experimental; PMID:16636455, PMID:20221653, PMID:2659343)
- Rhodococcus rhodochrous: nhhA, High-molecular weight cobalt-containing nitrile hydratase subunit alpha (P21219; physiological direction right-to-left; experimental; PMID:12121763, PMID:1840499, PMID:2013281, PMID:28644864, PMID:35919716, PMID:8633053, PMID:9650255); Low-molecular weight cobalt-containing nitrile hydratase subunit alpha (P29378; physiological direction right-to-left; experimental; PMID:1840499, PMID:28644864)
- Monosiga brevicollis (Choanoflagellate): 37534, Probable nitrile hydratase (A9V2C1)
- Pseudomonas chlororaphis (Pseudomonas aureofaciens): nthA, Nitrile hydratase subunit alpha (P27764; physiological direction right-to-left; by similarity)
- Pseudomonas putida (Arthrobacter siderocapsulatus): nthA, Cobalt-containing nitrile hydratase subunit alpha (P97051; physiological direction right-to-left; by similarity)
- Rhodococcus sp: nthA, Nitrile hydratase subunit alpha (Q53118; physiological direction right-to-left; by similarity)

Literature: PMID:2013281, PMID:24383915, PMID:24597943, PMID:15269247
